# neopinone isomerase
KEGG ortholog K01828
Symbol: NISO
EC: 5.3.3.24

Reactions catalysed
Codeinone <=> Neopinone (R05125)

Pathways
Isoquinoline alkaloid biosynthesis (map00950)
Metabolic pathways (map01100)
Biosynthesis of secondary metabolites (map01110)

Functional classification
Enzymes > 5. Isomerases > 5.3  Intramolecular oxidoreductases > 5.3.3  Transposing C=C bonds > 5.3.3.24  neopinone isomerase

References
Dastmalchi M et al. Neopinone isomerase is involved in codeine and morphine biosynthesis in opium poppy. Nat Chem Biol 15:384-390 (2019) PMID:30886433
